Pathway figure: Diagram of the main pathways targeted by ART-ABPPs in P
Paper: PMC4776496
